MAP2K6
Type: protein
Organism: Homo sapiens
Identifier: P52564
Protein name: Dual specificity mitogen-activated protein kinase kinase 6

Targets:
MAP2K6 up-regulates the activity of p38 (protein family). PMID 9430721, PMID 10480932
MAP2K6 up-regulates CRK by phosphorylation. PMID 8663074
MAP2K6 up-regulates the activity of HSF4 by phosphorylation at Thr471. PMID 24361130
MAP2K6 up-regulates the activity of MAP2K6 by phosphorylation. PMID 10347227
MAP2K6 up-regulates MAPK10 by phosphorylation. PMID 8974401
MAP2K6 up-regulates MAPK11 by phosphorylation. PMID 9430721
MAP2K6 up-regulates MAPK12 by phosphorylation at Tyr185, Thr183. PMID 19230643
MAP2K6 up-regulates the activity of MAPK13 by phosphorylation at Thr180, Tyr182. PMID 10066767, PMID 9218798
MAP2K6 up-regulates MAPK13 by phosphorylation. PMID 11242034, PMID 8663074
MAP2K6 up-regulates the activity of MAPK14 by phosphorylation at Tyr182, Thr180. PMID 8974401, PMID 8622669, PMID 10480932, PMID 20551513
MAP2K6 up-regulates MAPK9 by phosphorylation. PMID 8974401
MAP2K6 up-regulates PAK6 by phosphorylation at Tyr566. PMID 15550393
MAP2K6 up-regulates the activity of STAT4 by phosphorylation at Ser721. PMID 10961885